# nrT

Organism: Escherichia coli K-12

## Reactions catalysed
Nitrate => Nitrate
Nitrite => Nitrite

## Subunits
Nitrite extrusion protein 1 (narK, UniProt P10903). Involved in transmembrane transport. Involved in excretion of nitrite produced by the dissimilatory reduction of nitrate.
Nitrite extrusion protein 2 (narU, UniProt P37758). Involved in transmembrane transport. Involved in excretion of nitrite produced by the dissimilatory reduction of nitrate.